Organism: Cellvibrio japonicus (strain Ueda107) (Pseudomonas fluorescens subsp. cellulosa)

Member: Uronate isomerase, gene uxaC (CJA_2772), UniProt B3PBK5, EC 5.3.1.12
  D-glucuronate = D-fructuronate [RHEA:13049]
  aldehydo-D-galacturonate = keto-D-tagaturonate [RHEA:27702]
  Evidence for the pathway: by sequence model

Pathway: pentose and glucuronate interconversion (carbohydrate metabolism) in Cellvibrio japonicus (strain Ueda107) (Pseudomonas fluorescens subsp. cellulosa).
